Candidate Homo sapiens genes, from OCR of the figure and alias matching: KRAS, MICE, PIK3CA, SDHB, MT-ND2, MT-ND6, MT-CO3, MT-ATP6, XPC, XPA, POLG2, TP53, SFN, FAS, BAK1, BNIP3

Caption: Comparison of genetic alterations and mitochondrial pathways between precancerous conditions and cancer. (A) Chord diagram showing the relationships between mitochondrial-related genes (inner ring) and their associated functional alterations (outer ring). The connecting bands indicate the key mitochondrial mechanisms identified in precancerous lesions—including the Warburg effect, oxidative stress, mtDNA copy number alterations, and apoptosis regulation—which mirror those observed in cancer. (B) Schematic illustration of the four major mitochondrial mechanisms identified in precancerous lesions. Compared with cancer, a significant portion of mitochondrial mechanisms in precancerous diseases remains unexplored (gray area)
Paper: Mitochondria-Associated Pathways in Cancer and Precancerous Conditions: Mechanistic Insights. Ling Li, et al. Int J Mol Sci. 2025 Sep;26(17). PMC12429017, F3
Pathway figure: Comparison of genetic alterations and mitochondrial pathways between precancerous conditions and cancer
